Pathway figure: Schematic drawing of FFAR1-stimulated signaling cascade of ERK and Akt in HASM cells
Paper: PMC5900353
